1-Alkyl-sn-glycero-3-phosphoethanolamine (cpd12555) in ModelSEED biochemistry

formula C5H13NO6PR, charge 0, mass 214.0; SMILES *OC[C@@H](O)COP(=O)([O-])OCC[NH3+]

Synonyms: 1-O-alkyl-2-hydroxy-sn-glycero-3-phosphoethanolamine zwitterion; 1-O-alkyl-sn-glycero-3-phosphoethanolamine; 1-O-alkyl-sn-glycero-3-phosphoethanolamine zwitterion; 1-O-alkyllysophosphatidylethanolamine zwitterion; 1-alkyl-2-lysosnn-glycero-3-phosphoethanolamine; 1-organyl-2-lyso-sn-glycero-3-phosphoethanolamine; 1-radyl-2-lyso-sn-glycero-3-phosphoethanolamine; a 1-alkyl-2-lyso-sn-glycero-3-phosphoethanolamine

KEGG C04476; MetaCyc ALKYL-SN-GLYCERO-PHOSPHOETHANOLAMINE; ChEBI 76168

Consumed in:
- H2O + 1-Alkyl-sn-glycero-3-phosphoethanolamine <=> H+ + Aminoethanol + 1-Alkyl-sn-glycero-3-phosphate (rxn06665, EC 3.1.4.39)
- 1-Alkyl-2-arachidonyl-sn-glycero-3-phosphocholine + 1-Alkyl-sn-glycero-3-phosphoethanolamine <=> 1-Alkyl-2-arachidonyl-sn-glycero-3-phosphoethanolamine + 1-Alkyl-sn-glycero-3-phosphocholines (rxn17458, EC 2.3.1.147)
- 1-Alkyl-sn-glycero-3-phosphoethanolamine + Organyl-acyl-glycero-phosphocholines <=> 1-Alkyl-sn-glycero-3-phosphocholines + Alkyl-acyl-gly-P-EtOH-amines (rxn17459, EC 2.3.1.148)
- H2O + 1-Alkyl-sn-glycero-3-phosphoethanolamine <=> H+ + Aminoethanol + 1-Alkyl-sn-glycerol-3-phosphates (rxn17874, EC 3.1.4.39)
- 1-Alkyl-2-arachidonyl-sn-glycero-3-phosphocholine + 1-Alkyl-sn-glycero-3-phosphoethanolamine <=> 1-Alkyl-sn-glycero-3-phosphocholine + 1-Alkyl-2-arachidonyl-sn-glycero-3-phosphoethanolamine (rxn48985)
- H2O + 1-Alkyl-sn-glycero-3-phosphoethanolamine <=> H+ + Aminoethanol + 1-O-alkyl-sn-glycero-3-phosphate (rxn49024)
- 1-Alkyl-sn-glycero-3-phosphoethanolamine + 1-O-alkyl-2-acyl-sn-glycero-3-phosphocholine <=> 1-Alkyl-sn-glycero-3-phosphocholine + 1-Alkyl-2-acylglycerophosphoethanolamine (rxn49379)
- 1-Alkyl-sn-glycero-3-phosphoethanolamine + Organyl-acyl-glycero-phosphocholines <=> 1-Alkyl-sn-glycero-3-phosphocholines + 1-Alkyl-2-acyl-glycerol-P-Etn (rxn60625)